Reaction: N-Acylsphingosine + ATP = ADP + an N-acylsphing-4-enine 1-phosphate
Not balanced or not checked.
Compounds:
- N-Acylsphingosine (MNXM1105908; keggC:C00195), C19H36NO3*, charge 0, SMILES [*]C(=O)N[C@@H](CO)[C@H](O)/C=C/CCCCCCCCCCCCC
- ATP (MNXM3; chebi:30616), C10H12N5O13P3, charge -4, SMILES NC1=NC=NC2=C1N=CN2[C@@H]1O[C@H](COP(=O)([O-])OP(=O)([O-])OP(=O)([O-])[O-])[C@@H](O)[C@H]1O
- ADP (MNXM40333; chebi:456216), C10H12N5O10P2, charge -3, SMILES NC1=NC=NC2=C1N=CN2[C@@H]1O[C@H](COP(=O)([O-])OP(=O)([O-])[O-])[C@@H](O)[C@H]1O
- an N-acylsphing-4-enine 1-phosphate (MNXM741442; chebi:57674), C19H35NO6P*, charge -2, SMILES [*]C(=O)N[C@@H](COP(=O)([O-])[O-])[C@H](O)/C=C/CCCCCCCCCCCCC

The same reaction in each source database:
- KEGG: ATP + N-Acylsphingosine <=> ADP + Ceramide 1-phosphate

Names: ATP:ceramide 1-phosphotransferase; ceramide kinase
EC numbers: 2.7.1.138 (ceramide kinase)
Source identifiers: KEGG R01495
MetaNetX MNXR192640
